# Cycling NK cells
Organism: Homo sapiens
Source: CellTypist, cell subtype

Members (9):
ASPM, GNLY, IGKC, IL22, MKI67, PCLAF, RPS4Y2, TOP2A, TRBV10-1